# GTPase IMAP family member 2 (gene GIMAP2, UniProt Q9UG22, HMDBP08424, locus 7q36.1); also called Immunity-associated protein 2, hIMAP2

Organism: Homo sapiens
Location: Membrane; Multi-pass membrane protein (Potential)
General function: Involved in GTP binding
Domains: AIG1 (PF04548)

## Associated metabolites
Guanosine triphosphate; N1-Acetylspermine

## Gene Ontology
Function: nucleotide binding; gtp binding; guanyl ribonucleotide binding; guanyl nucleotide binding; purine nucleotide binding; binding

## References
PMID 15489334, PMID 17974005